ovochymase
KEGG ortholog K01362
Symbol: OVCH
EC: 3.4.21.-

Functional classification:
  KEGG Orthology (KO) > Brite Hierarchies > Protein families: metabolism > Peptidases and inhibitors
  Peptidases and inhibitors > Serine peptidases > Family S1: chymotrypsin family

Genes in model organisms:
  Homo sapiens (human): OVCH2, OVCH1
  Mus musculus (house mouse): Ovch2
  Rattus norvegicus (rat): Ovch2

References:
  Puente XS et al. Human and mouse proteases: a comparative genomic approach. Nat Rev Genet 4:544-58 (2003) doi:10.1038/nrg1111
